Organism: Bartonella tribocorum (strain DSM 28219 / CCUG 45778 / CIP 105476 / IBS 506)

Member: Thymidylate synthase, gene thyA (BT_1568), UniProt A9IW82, EC 2.1.1.45
  dUMP + (6R)-5,10-methylene-5,6,7,8-tetrahydrofolate = 7,8-dihydrofolate + dTMP [RHEA:12104]
  Location: Cytoplasm
  Function: Catalyzes the reductive methylation of 2'-deoxyuridine-5'-monophosphate (dUMP) to 2'-deoxythymidine-5'-monophosphate (dTMP) while utilizing 5,10-methylenetetrahydrofolate (mTHF) as the methyl donor and reductant in the reaction, yielding dihydrofolate (DHF) as a by-product. This enzymatic reaction provides an intracellular de novo source of dTMP, an essential precursor for DNA biosynthesis.
  Evidence for the pathway: by sequence model

Pathway: dTTP biosynthesis (pyrimidine metabolism) in Bartonella tribocorum (strain DSM 28219 / CCUG 45778 / CIP 105476 / IBS 506).
